MNXR121004: reaction in the MetaNetX namespace

Reaction: NADH (MNXM10) + H(+) (MNXM1) + acetone (MNXM398) + O2 (MNXM735438) = hydroxyacetone (MNXM1744) + NAD(+) (MNXM8) + H2O (WATER)
Mass and charge balanced.
Compounds:
- NADH (MNXM10; chebi:57945), C21H27N7O14P2, charge -2, SMILES NC(=O)C1=CN([C@@H]2O[C@H](COP(=O)([O-])OP(=O)([O-])OC[C@H]3O[C@@H](N4C=NC5=C4N=CN=C5N)[C@H](O)[C@@H]3O)[C@@H](O)[C@H]2O)C=CC1
- H(+) (MNXM1; mnx:PROTON), H, charge 1, SMILES [H+]
- acetone (MNXM398; chebi:15347), C3H6O, charge 0, SMILES CC(C)=O
- O2 (MNXM735438; chebi:15379), O2, charge 0, SMILES O=O
- hydroxyacetone (MNXM1744; chebi:27957), C3H6O2, charge 0, SMILES CC(=O)CO
- NAD(+) (MNXM8; chebi:57540), C21H26N7O14P2, charge -1, SMILES NC(=O)C1=CC=C[N+]([C@@H]2O[C@H](COP(=O)([O-])OP(=O)([O-])OC[C@H]3O[C@@H](N4C=NC5=C4N=CN=C5N)[C@H](O)[C@@H]3O)[C@@H](O)[C@H]2O)=C1
- H2O (WATER; mnx:WATER), H2O, charge 0, SMILES [H]O[H]
EC numbers: 1.14.13.M31

The same reaction in each source database:
- MetaCyc RXN-17569: acetone + dioxygen + NADH + H+ => hydroxyacetone + NAD+ + H2O
- Rhea 55788: acetone + NADH + O2 + H(+) = hydroxyacetone + NAD(+) + H2O
- ModelSEED rxn47406: NADH + O2 + H+ + Acetone = H2O + NAD + Acetol
